Category: Tau tubulin kinase (TTBK) family
Organism: Homo sapiens
Source: scConnect, family

Members (2):
1. TTBK1, TTBK2